C5a-C5a:C1b+*-*+S2a:C1b+O5a-C1b+O5a
KEGG reaction class RC02728 (atom-type changes at the reaction centre, the different atoms and the matched atoms)

[Substrate-product pairs]
  Propanoyl-CoA / 3,5,7,9,11,13,15,17,19-Nonaoxo-henicosanoyl-[acp]
  Long-chain acyl-[acyl-carrier protein] / Long-chain 3-oxoacyl-[acyl-carrier protein]
  Glutaryl-[acp] methyl ester / 3-Ketopimeloyl-[acp] methyl ester
  3-Oxo-OPC8-CoA / OPC6-CoA
  Malonamoyl-CoA / 18-Carbamoyl-3,5,7,9,11,13,15,17-octaoxooctadecanoyl-[acp]
  7-Methyl-3-oxo-6-octenoyl-CoA / 5-Methylhex-4-enoyl-CoA
  Dodecanoyl-[acyl-carrier protein] / 3-Oxotetradecanoyl-[acp]
  Hexanoyl-[acp] / 3-Oxooctanoyl-[acp]
  (4Z,7Z,10Z,13Z,16Z)-Docosapentaenoyl-CoA / (6Z,9Z,12Z,15Z,18Z)-3-Oxotetracosapentaenoyl-CoA
  3-Oxo-OPC4-CoA / (+)-7-Isojasmonic acid CoA
  3-Oxo-OPC6-CoA / OPC4-CoA
  Glutaryl-CoA / 3-Oxopimeloyl-CoA
  Palmitoyl-CoA / 3-Oxostearoyl-CoA
  Hexadecanoyl-[acp] / 3-Oxostearoyl-[acp]
  Tetradecanoyl-[acp] / 3-Oxohexadecanoyl-[acp]
  Decanoyl-[acp] / 3-Oxododecanoyl-[acp]
  Octanoyl-[acp] / 3-Oxodecanoyl-[acp]
  Butyryl-[acp] / 3-Oxohexanoyl-[acp]
  Butanoyl-CoA / 3,5,7,9,11,13,15,17,19-Nonaoxo-docosanoyl-[acp]
  Butanoyl-CoA / 3,5,7,9,11,13,15-Heptaoxo-octadecanoyl-[acp]
  (S)-5-Amino-3-oxohexanoic acid / L-3-Aminobutyryl-CoA
  Malonyl-[acp] methyl ester / 3-Ketoglutaryl-[acp] methyl ester

[Reactions]
  Propanoyl-CoA + 9 Malonyl-CoA + Acyl-carrier protein <=> 3,5,7,9,11,13,15,17,19-Nonaoxo-henicosanoyl-[acp] + 9 CO2 + 9 CoA (R06644)
  Long-chain acyl-[acyl-carrier protein] + Malonyl-[acyl-carrier protein] <=> Long-chain 3-oxoacyl-[acyl-carrier protein] + CO2 + Acyl-carrier protein (R13258)
  Glutaryl-[acp] methyl ester + Malonyl-[acyl-carrier protein] <=> 3-Ketopimeloyl-[acp] methyl ester + CO2 + Acyl-carrier protein (R10119)
  OPC6-CoA + Acetyl-CoA <=> CoA + 3-Oxo-OPC8-CoA (R07891)
  Malonamoyl-CoA + 8 Malonyl-CoA + Acyl-carrier protein <=> 18-Carbamoyl-3,5,7,9,11,13,15,17-octaoxooctadecanoyl-[acp] + 8 CO2 + 9 CoA (R06641)
  7-Methyl-3-oxo-6-octenoyl-CoA + CoA <=> 5-Methylhex-4-enoyl-CoA + Acetyl-CoA (R08091)
  Dodecanoyl-[acyl-carrier protein] + Malonyl-[acyl-carrier protein] <=> 3-Oxotetradecanoyl-[acp] + CO2 + Acyl-carrier protein (R04726)
  Hexanoyl-[acp] + Malonyl-[acyl-carrier protein] <=> 3-Oxooctanoyl-[acp] + CO2 + Acyl-carrier protein (R04957)
  (4Z,7Z,10Z,13Z,16Z)-Docosapentaenoyl-CoA + Acetyl-CoA <=> CoA + (6Z,9Z,12Z,15Z,18Z)-3-Oxotetracosapentaenoyl-CoA (R07953)
  (+)-7-Isojasmonic acid CoA + Acetyl-CoA <=> CoA + 3-Oxo-OPC4-CoA (R07899)
  OPC4-CoA + Acetyl-CoA <=> CoA + 3-Oxo-OPC6-CoA (R07895)
  3-Oxopimeloyl-CoA + CoA <=> Glutaryl-CoA + Acetyl-CoA (R05586)
  Malonyl-CoA + Palmitoyl-CoA <=> 3-Oxostearoyl-CoA + CoA + CO2 (R07758)
  Hexadecanoyl-[acp] + Malonyl-[acyl-carrier protein] <=> 3-Oxostearoyl-[acp] + Acyl-carrier protein + CO2 (R07762)
  Tetradecanoyl-[acp] + Malonyl-[acyl-carrier protein] <=> 3-Oxohexadecanoyl-[acp] + CO2 + Acyl-carrier protein (R04968)
  Decanoyl-[acp] + Malonyl-[acyl-carrier protein] <=> 3-Oxododecanoyl-[acp] + CO2 + Acyl-carrier protein (R04963)
  Octanoyl-[acp] + Malonyl-[acyl-carrier protein] <=> 3-Oxodecanoyl-[acp] + CO2 + Acyl-carrier protein (R04960)
  Butyryl-[acp] + Malonyl-[acyl-carrier protein] <=> 3-Oxohexanoyl-[acp] + CO2 + Acyl-carrier protein (R04952)
  Butanoyl-CoA + 9 Malonyl-CoA + Acyl-carrier protein <=> 3,5,7,9,11,13,15,17,19-Nonaoxo-docosanoyl-[acp] + 9 CO2 + 9 CoA (R06645)
  Butanoyl-CoA + 7 Malonyl-CoA + Acyl-carrier protein <=> 3,5,7,9,11,13,15-Heptaoxo-octadecanoyl-[acp] + 7 CO2 + 7 CoA (R06637)
  (S)-5-Amino-3-oxohexanoic acid + Acetyl-CoA <=> L-3-Aminobutyryl-CoA + Acetoacetate (R10564)
  Malonyl-[acp] methyl ester + Malonyl-[acyl-carrier protein] <=> 3-Ketoglutaryl-[acp] methyl ester + CO2 + Acyl-carrier protein (R10115)

[Pathways]
  Fatty acid biosynthesis (rn00061)
  Lysine degradation (rn00310)
  Benzoate degradation (rn00362)
  alpha-Linolenic acid metabolism (rn00592)
  Biotin metabolism (rn00780)
  Pinene, camphor and geraniol degradation (rn00907)
  Metabolic pathways (rn01100)
  Biosynthesis of secondary metabolites (rn01110)
  Microbial metabolism in diverse environments (rn01120)
  Fatty acid metabolism (rn01212)
  Biosynthesis of cofactors (rn01240)

[Orthologs]
  acetyl-CoA acyltransferase [EC:2.3.1.16] (K00632)
  3-oxoacyl-[acyl-carrier-protein] synthase I [EC:2.3.1.41] (K00647)
  fatty acid synthase, animal type [EC:2.3.1.85] (K00665)
  fatty acid synthase subunit alpha, fungi type [EC:2.3.1.86] (K00667)
  minimal PKS ketosynthase (KS/KS alpha) [EC:2.3.1.- 2.3.1.260 2.3.1.235] (K05551)
  minimal PKS chain-length factor (CLF/KS beta) [EC:2.3.1.- 2.3.1.260 2.3.1.235] (K05552)
  minimal PKS acyl carrier protein (K05553)
  acetyl-CoA acyltransferase 1 [EC:2.3.1.16] (K07513)
  sterol carrier protein 2 [EC:2.3.1.176] (K08764)
  3-oxoacyl-[acyl-carrier-protein] synthase II [EC:2.3.1.179] (K09458)
  elongation of very long chain fatty acids protein 6 [EC:2.3.1.199] (K10203)
  fatty acid elongase 2 [EC:2.3.1.199] (K10245)
  fatty acid elongase 3 [EC:2.3.1.199] (K10246)
  fatty acid synthase, bacteria type [EC:2.3.1.-] (K11533)
  meromycolic acid 3-oxoacyl-[acyl-carrier protein] synthase I [EC:2.3.1.293] (K11609)
  3-keto-5-aminohexanoate cleavage enzyme [EC:2.3.1.247] (K18013)
